Source: MetaCyc pathway diagram

Processes:
1. D-glucopyranose 6-phosphate <=> F6P
   catalysed by: PHI [amyloplast] (inhibited by Ni2+ [amyloplast], Sr2+ [amyloplast], D-ribulose 5-phosphate [amyloplast], Cd2+ [amyloplast], Zn2+ [amyloplast], D-gluconate 6-phosphate [amyloplast], D-ribose 5-phosphate [amyloplast], Hg2+ [amyloplast]); Pgi (inhibited by phosphoenolpyruvate, D-gluconate 6-phosphate); glucose-6-phosphate isomerase; Pgi; PgiA (inhibited by α-D-mannopyranose 6-phosphate, β-D-fructose 1,6-bisphosphate, β-D-fructofuranose 1-phosphate); FruI; cytosolic glucose-6-phosphate isomerase [cytoplasm]; SA-36; plastidic phosphoglucose isomerase [plastid]; Pgi (inhibited by D-gluconate 6-phosphate)
2. F6P + gln => D-glucosamine 6-phosphate + glu
   catalysed by: glucosamine-6-phosphate synthase (inhibited by UDP-N-acetyl-α-D-glucosamine); glutamine:fructose-6-phosphate amidotransferase (inhibited by 5,5'-dithio-bis-2-nitrobenzoate, UDP-N-acetyl-α-D-glucosamine, 4,4'-dithiodipyridine, 6-diazo-5-oxonorleucine); glucosamine-fructose-6-phosphate aminotransferase (inhibited by UDP-N-acetyl-α-D-glucosamine); D-glucosamine-6-phosphate synthase (PtmF, PtmA); glutamine:fructose-6-phosphate amidotransferase I (inhibited by UDP-N-acetyl-α-D-glucosamine, UMP, AMP, CMP, N-acetyl-D-glucosamine 6-phosphate, UDP-N-acetyl-D-galactosamine, dTMP, D-glucosamine 6-phosphate, GMP); glucosamine:fructose-6-phosphate aminotransferase; GlmS (inhibited by L-glutamate-5-semialdehyde, iodoacetamide, diethylpyrocarbonate, N-iodoacetylglucosamine 6-phosphate, N-3-fumaroyl-L-2,3-diaminopropanoate, 6-diazo-5-oxonorleucine, glutarate semialdehyde, PLP, 2-deoxy-2-amino glucitol-6-phosphate, N3-(4-methoxyfumaroyl)-L-2,3-diaminopropanoate, glu)
3. D-glucosamine 6-phosphate <=> D-glucosamine 1-phosphate
   catalysed by: GlmM; PgmL
4. acetyl-CoA + D-glucosamine 1-phosphate => N-acetyl-α-D-glucosamine 1-phosphate + H+ + coenzyme A
   catalysed by: GlmU (needs or is activated by Mg2+) (inhibited by N-acetyl-α-D-muramate 1-phosphate, N-acetyl-α-D-glucosamine 1-phosphate, dihydro-UDP-N-acetylmuramate, 2-nitro-5-thiocyanobenzoate, N-ethylmaleimide, 5,5'-dithio-bis-2-nitrobenzoate, iodoacetamide, UDP-N-acetyl-α-D-muramate, p-hydroxymercuribenzoate, N-acetyl-D-muramate)
5. H+ + N-acetyl-α-D-glucosamine 1-phosphate + UTP => UDP-N-acetyl-α-D-glucosamine + diphosphate
   catalysed by: UDP-N-acetylglucosamine pyrophosphorylase; AT2G35020.1; GlmU; UDP-N-acetylglucosamine pyrophosphorylase (needs or is activated by Fe2+, Mn2+, Cu2+, Zn2+, Ni2+, Co2+, Mg2+)
6. H+ + α-D-glucopyranose 1-phosphate + dTTP <=> dTDP-α-D-glucose + diphosphate
   catalysed by: JadQ; RfbA (needs or is activated by Mg2+) (inhibited by UDP-D-glucose, dTDP-β-L-rhamnose, dTDP-α-D-glucose, diphosphate); glucose-1-phosphate thymidylyltransferase; MtmD; OleS; Gtt; MegL; RmlA; RfbA; NovV; RffH; GerD; DnmL
7. dTDP-α-D-glucose => H2O + dTDP-4-dehydro-6-deoxy-α-D-glucopyranose
   catalysed by: RavE; NovT; DesIV; RmlB; JadT; GerE; dTDP-glucose 4,6-dehydratase; RfbB (needs or is activated by NAD+) (inhibited by R'C(R)SH, TDP-6-deoxy-D-glucose); MtmE; OleE; RffG; MegM; Gdh (needs or is activated by NAD+); Gdh (needs or is activated by NAD+) (inhibited by dTDP, dTTP); dTDP-glucose-4,6-dehydratase; DnmM
8. dTDP-4-dehydro-6-deoxy-α-D-glucopyranose => dTDP-4-dehydro-β-L-rhamnose
   catalysed by: dTDP-4-dehydro-6-deoxy-glucose-3,5-epimerase; RfbC; NovW; Epi; DnmU
9. H+ + dTDP-4-dehydro-β-L-rhamnose + NADPH => NADP+ + dTDP-β-L-rhamnose
   catalysed by: RfbD; Kre; dTDP-4-dehydrorhamnose reductase
10. UDP-α-D-galactose <=> UDP-Galf
   catalysed by: Glf; UgmA; Glf (needs or is activated by FAD) (inhibited by UDP-[3-F]galactofuranose)

This is the pathway O-antigen building blocks biosynthesis (E. coli)

Identifier: OANTIGEN-PWY
